NTF4 (neurotrophin 4)
Signalling relations curated in SPIKE. Organism: Homo sapiens.

- Member of: NGFs (family)
- Interacts with: BDNF (IP) [PMID 7703225, 16189514]